KLHL12 (kelch-like 12 (Drosophila))
Signalling relations curated in SPIKE. Organism: Homo sapiens.

- Member of: CUL3-KLHL12 (complex)
- Downstream: KLHL12 inhibits (-) DVL1 by physical interaction [Funato 2010, PMID 20970343]
- Interacts with: NDC80 (IP) [PMID 16189514, 16713569]; DVL1 [PMID 20970343]; KLHL2 (IP) [PMID 16189514, 16713569]; ATXN1 (IP) [PMID 16713569]; VTA1 (IP) [PMID 16189514, 16713569]; COL8A1 (IP) [PMID 16189514, 16713569]; ARAF (IP) [PMID 16189514, 16713569]; MED28 (IP) [PMID 16189514, 16713569]; CPSF6 (IP) [PMID 16189514, 16713569]; BAG6 (IP) [PMID 16189514, 16713569]; LNX1 (IP) [PMID 16189514, 16713569]; DVL3 (IP) [PMID 16189514, 16713569]; SNX20 (Y2H) [PMID 16189514]; PRR13 (Y2H) [PMID 16189514]; KLHL12 (Y2H) [PMID 16189514]; KLHL12 (Y2H) [PMID 16189514]